MAPT (Homo sapiens): relations recorded in PhosphoSitePlus

MAPT has its phosphorylation controlled by ABL2 [PMID 9832145, 16923168, 17562708, 19542604, 20110615, 36379402]; BRSK1 [PMID 7706316, 8858002, 8999860, 9108484, 9614189, 9735171 and 82 more]; BRSK2 [PMID 7706316, 8858002, 8999860, 9108484, 9614189, 9735171 and 82 more]; CAMK2A [PMID 7706316, 8858002, 8999860, 9108484, 9614189, 9735171 and 75 more]; CDK1 [PMID 8506352, 8858002, 8930358, 9062903, 9614189, 9716264 and 193 more]; CDK2 [PMID 8318230, 8506352, 8858002, 8930358, 9062903, 9614189 and 194 more]; CDK5 [PMID 7706316, 8318230, 8506352, 8858002, 8930358, 8999860 and 277 more]; CHEK1 [PMID 7706316, 8858002, 8999860, 9108484, 9614189, 9735171 and 72 more]; CHEK2 [PMID 7706316, 8858002, 8999860, 9108484, 9614189, 9735171 and 72 more]; CSK [PMID 9832145, 16923168, 17562708, 19542604, 20110615, 36379402]; CSNK1D [PMID 8318230, 8506352, 8858002, 8930358, 9062903, 9614189 and 169 more]; DAPK2 [PMID 9614189, 9832145, 10090741, 11104762, 11520988, 12387894 and 42 more]; DYRK1A [PMID 8318230, 8506352, 8858002, 8930358, 9062903, 9614189 and 200 more]; DYRK2 [PMID 9614189, 9832145, 10090741, 11311121, 11520988, 12387894 and 38 more]; EIF2AK2 [PMID 7706316, 8858002, 8999860, 9108484, 9614189, 9735171 and 81 more]; FYN [PMID 14999081, 15356202, 16115884, 17562708, 18070606, 19542604 and 4 more]; GSK3A [PMID 7706316, 8318230, 8506352, 8858002, 8930358, 8999860 and 193 more]; GSK3B [PMID 7706316, 8318230, 8506352, 8858002, 8930358, 8999860 and 281 more]; LRRK2 [PMID 8858002, 9062903, 9614189, 9716264, 9735171, 9771888 and 201 more]; MAPK1 [PMID 7706316, 8318230, 8506352, 8858002, 8930358, 8999860 and 276 more]; MAPK12 [PMID 8318230, 8858002, 8930358, 9062903, 9199504, 9202310 and 118 more]; MAPK13 [PMID 8318230, 8858002, 8930358, 9062903, 9199504, 9202310 and 155 more]; MAPK14 [PMID 8318230, 8506352, 8858002, 8930358, 9062903, 9614189 and 240 more]; MAPK3 [PMID 7706316, 8318230, 8506352, 8858002, 8930358, 8999860 and 275 more]; MAPK8 [PMID 8318230, 8506352, 8858002, 9062903, 9614189, 9716264 and 225 more].
MAPT has its phosphorylation controlled by MAPK9 [PMID 8506352, 8858002, 9062903, 9614189, 9716264, 9735171 and 210 more]; MARK1 [PMID 7706316, 8163474, 8318230, 8858002, 8999860, 9062903 and 189 more]; MARK2 [PMID 7706316, 8858002, 8999860, 9108484, 9614189, 9735171 and 85 more]; NUAK1 [PMID 7706316, 8858002, 8999860, 9108484, 9614189, 9735171 and 80 more]; OXSR1 [PMID 7706316, 9108484, 9614189, 10090741, 11104762, 17562708 and 6 more]; PKN1 [PMID 8163474, 9614189, 9832145, 10090741, 11104762, 11520988 and 45 more]; PRKAA1 [PMID 7706316, 8318230, 8858002, 8999860, 9062903, 9108484 and 196 more]; PRKACA [PMID 7706316, 8163474, 8858002, 8999860, 9108484, 9614189 and 127 more]; PRKCA [PMID 7706316, 9108484, 9614189, 10090741, 11104762, 17562708 and 7 more]; PRKCB [PMID 7706316, 9108484, 9614189, 10090741, 11104762, 17562708 and 6 more]; PRKCE [PMID 7706316, 9108484, 9614189, 10090741, 11104762, 17562708 and 6 more]; PRKCG [PMID 7706316, 9108484, 9614189, 10090741, 11104762, 17562708 and 6 more]; PRKCI [PMID 7706316, 9108484, 9614189, 10090741, 11104762, 17562708 and 6 more]; PRKCZ [PMID 7706316, 9108484, 9614189, 10090741, 11104762, 17562708 and 6 more]; RPS6KB1 [PMID 7706316, 8858002, 8999860, 9108484, 9614189, 9735171 and 109 more]; SGK1 [PMID 9614189, 9832145, 10090741, 11104762, 11520988, 12387894 and 42 more]; SRC [PMID 14999081, 15356202, 16115884, 17562708, 18070606, 19542604 and 4 more]; SRPK2 [PMID 9614189, 9832145, 10090741, 11104762, 11520988, 12387894 and 42 more]; SYK [PMID 14999081, 15356202, 16115884, 17562708, 18070606, 19542604 and 4 more]; TBK1 [PMID 7706316, 9108484, 9614189, 9771888, 9832145, 10090741 and 67 more]; TTBK1 [PMID 8506352, 8858002, 9614189, 9716264, 9771888, 9832145 and 136 more]; ZAP70 [PMID 9832145, 16923168, 17562708, 19542604, 20110615, 36379402].
MAPT has its state changed by CDK5 [PMID 7706316, 8318230, 8506352, 8858002, 8930358, 8999860 and 278 more]; DYRK1A [PMID 8318230, 8506352, 8858002, 8930358, 9062903, 9614189 and 200 more]; GSK3B [PMID 7706316, 8318230, 8506352, 8858002, 8930358, 8999860 and 281 more]; MARK1 [PMID 7706316, 8163474, 8318230, 8858002, 8999860, 9062903 and 189 more].